Insulin
Oryctolagus cuniculus, Comparative Toxicogenomics Database, MeSH D007328

Interactions in context:
- [Trimetazidine co-treated with Acetylcysteine co-treated with Ascorbic Acid co-treated with Insulin] inhibits the reaction [aluminum phosphide results in increased expression of NOS2 protein] (PMID 34665895)

Effects on cell and tissue processes:
- [Trimetazidine co-treated with Acetylcysteine co-treated with Ascorbic Acid co-treated with Insulin] inhibits the reaction [aluminum phosphide results in increased collagen fibril organization], in Liver (PMID 34665895)
- [Trimetazidine co-treated with Acetylcysteine co-treated with Ascorbic Acid co-treated with Insulin] inhibits the reaction [aluminum phosphide results in increased collagen fibril organization], in Heart (PMID 34665895)
- [Trimetazidine co-treated with Acetylcysteine co-treated with Ascorbic Acid co-treated with Insulin] inhibits the reaction [aluminum phosphide affects regulation of heart rate], in Cardiovascular System (PMID 34665895)
